# Polyribonucleotide nucleotidyltransferase (pnp, UniProt P05055)

Organism: Escherichia coli K-12
Cofactors: Magnesium
EC: 2.7.7.8

## Reactions it takes part in
polynucleotide phosphorylase/polyadenylase => Polyribonucleotide nucleotidyltransferase

## Function
Involved in RNA binding. Involved in mRNA degradation. Hydrolyzes single-stranded polyribonucleotides processively in the 3'- to 5'-direction.